Transcriptome analysis of human OXR1 depleted cells reveals its role in regulating the p53 signaling pathway
Transcriptome analysis of human OXR1 depleted cells reveals its role in regulating the p53 signaling pathway. Mingyi Yang, et al. Sci Rep. 2015;5:17409. PMC4663793, Figure 3

The p53 pathway is adapted from KEGG database. The up-regulated genes are labeled in red, while the down-regulated genes are labeled in green.

Automatic matches of the figure's words to Homo sapiens gene names (unchecked): CCND1, CDK2, RPRM, ATM, ATR, BID, BBC3, MYC, CASP9, CASP3, PIGS, ZMAT3, SHISA4, APAF1, PERP, CD82, TSC2, PTEN, MDM2, COP1, SIAH1
